cilium assembly enabled by ndufaf2 Drer
Organism: Danio rerio
Type: Gene Ontology causal activity model

Activities:
1. activity of ndufaf2 [mutant phenotype: PMID 38949024]
   is causally upstream of or within cilium assembly [mutant phenotype: PMID 38949024]

Gene products: ndufaf2